Reaction: 11-Hydroxycucurbitadienol + [Reduced NADPH---hemoprotein reductase] + Oxygen <=> 11-Oxocucurbitadienol + [Oxidized NADPH---hemoprotein reductase] + 2 H2O
KEGG reaction R12009

## Equation
11-Hydroxycucurbitadienol + [Reduced NADPH---hemoprotein reductase] + Oxygen <=> 11-Oxocucurbitadienol + [Oxidized NADPH---hemoprotein reductase] + 2 H2O

## Compounds
H2O (C00001, H2O)
Oxygen (C00007, O2)
[Reduced NADPH---hemoprotein reductase] (C03024)
[Oxidized NADPH---hemoprotein reductase] (C03161)
11-Oxocucurbitadienol (C21841, C30H48O2)
11-Hydroxycucurbitadienol (C21842, C30H50O2)

## Substrate-product pairs
11-Oxocucurbitadienol / 11-Hydroxycucurbitadienol (RC00127)

## Enzymes
cucurbitadienol 11-hydroxylase (EC 1.14.14.71)

## Comment
the second step of two-step reaction (see R12007, R12008+R12009)

## Cross-references
RHEA: 55519
